Thiamine diphosphate biosynthesis in Corynebacterium glutamicum (strain ATCC 13032 / DSM 20300 / JCM 1318 / BCRC 11384 / CCUG 27702 / LMG 3730 / NBRC 12168 / NCIMB 10025 / NRRL B-2784 / 534)

Class: Cofactor biosynthesis

Member: Phosphomethylpyrimidine synthase, gene thiC (Cgl1305), UniProt Q8NQW7, EC 4.1.99.17
  5-amino-1-(5-phospho-beta-D-ribosyl)imidazole + S-adenosyl-L-methionine = 4-amino-2-methyl-5-(phosphooxymethyl)pyrimidine + CO + 5'-deoxyadenosine + formate + L-methionine + 3 H(+) [RHEA:24840]
  Cofactors: [4Fe-4S] cluster
  Evidence for the pathway: by sequence model
Member: Thiazole synthase, gene thiG (Cgl2041), UniProt Q8NNY6, EC 2.8.1.10
  [ThiS sulfur-carrier protein]-C-terminal-Gly-aminoethanethioate + 2-iminoacetate + 1-deoxy-D-xylulose 5-phosphate = [ThiS sulfur-carrier protein]-C-terminal Gly-Gly + 2-[(2R,5Z)-2-carboxy-4-methylthiazol-5(2H)-ylidene]ethyl phosphate + 2 H2O + H(+) [RHEA:26297]
  Location: Cytoplasm
  Evidence for the pathway: by sequence model

Sub-pathway: 4-amino-2-methyl-5-diphosphomethylpyrimidine from 5-amino-1-(5-phospho-D-ribosyl)imidazole
Step 3 of 3: Thiamine biosynthesis multifunctional protein ThiED, gene theD (Cgl1463), UniProt Q8NQH1, EC 2.5.1.3, 2.7.1.49, 2.7.4.7
  2-[(2R,5Z)-2-carboxy-4-methylthiazol-5(2H)-ylidene]ethyl phosphate + 4-amino-2-methyl-5-(diphosphooxymethyl)pyrimidine + 2 H(+) = thiamine phosphate + CO2 + diphosphate [RHEA:47844]
  2-(2-carboxy-4-methylthiazol-5-yl)ethyl phosphate + 4-amino-2-methyl-5-(diphosphooxymethyl)pyrimidine + 2 H(+) = thiamine phosphate + CO2 + diphosphate [RHEA:47848]
  4-methyl-5-(2-phosphooxyethyl)-thiazole + 4-amino-2-methyl-5-(diphosphooxymethyl)pyrimidine + H(+) = thiamine phosphate + diphosphate [RHEA:22328]
  4-amino-5-hydroxymethyl-2-methylpyrimidine + ATP = 4-amino-2-methyl-5-(phosphooxymethyl)pyrimidine + ADP + H(+) [RHEA:23096]
  4-amino-2-methyl-5-(phosphooxymethyl)pyrimidine + ATP = 4-amino-2-methyl-5-(diphosphooxymethyl)pyrimidine + ADP [RHEA:19893]
  Cofactors: Mg(2+)

Sub-pathway: 4-methyl-5-(2-phosphoethyl)-thiazole from 5-(2-hydroxyethyl)-4-methylthiazole
Step 1 of 1: Hydroxyethylthiazole kinase, gene thiM (Cgl1464), UniProt Q8NQH0, EC 2.7.1.50
  5-(2-hydroxyethyl)-4-methylthiazole + ATP = 4-methyl-5-(2-phosphooxyethyl)-thiazole + ADP + H(+) [RHEA:24212]
  Cofactors: Mg(2+)
  Function: Catalyzes the phosphorylation of the hydroxyl group of 4-methyl-5-beta-hydroxyethylthiazole (THZ).
  Evidence for the pathway: by sequence model

Sub-pathway: thiamine phosphate from 4-amino-2-methyl-5-diphosphomethylpyrimidine and 4-methyl-5-(2-phosphoethyl)-thiazole
Step 1 of 1: Thiamine biosynthesis multifunctional protein ThiED, gene theD (Cgl1463), UniProt Q8NQH1, EC 2.5.1.3, 2.7.1.49, 2.7.4.7
  2-[(2R,5Z)-2-carboxy-4-methylthiazol-5(2H)-ylidene]ethyl phosphate + 4-amino-2-methyl-5-(diphosphooxymethyl)pyrimidine + 2 H(+) = thiamine phosphate + CO2 + diphosphate [RHEA:47844]
  2-(2-carboxy-4-methylthiazol-5-yl)ethyl phosphate + 4-amino-2-methyl-5-(diphosphooxymethyl)pyrimidine + 2 H(+) = thiamine phosphate + CO2 + diphosphate [RHEA:47848]
  4-methyl-5-(2-phosphooxyethyl)-thiazole + 4-amino-2-methyl-5-(diphosphooxymethyl)pyrimidine + H(+) = thiamine phosphate + diphosphate [RHEA:22328]
  4-amino-5-hydroxymethyl-2-methylpyrimidine + ATP = 4-amino-2-methyl-5-(phosphooxymethyl)pyrimidine + ADP + H(+) [RHEA:23096]
  4-amino-2-methyl-5-(phosphooxymethyl)pyrimidine + ATP = 4-amino-2-methyl-5-(diphosphooxymethyl)pyrimidine + ADP [RHEA:19893]
  Cofactors: Mg(2+)
  Function: Condenses 4-methyl-5-(beta-hydroxyethyl)thiazole monophosphate (THZ-P) and 2-methyl-4-amino-5-hydroxymethyl pyrimidine pyrophosphate (HMP-PP) to form thiamine monophosphate (TMP).
  Function: Catalyzes the phosphorylation of hydroxymethylpyrimidine phosphate (HMP-P) to HMP-PP, and of HMP to HMP-P.

Sub-pathway: thiamine diphosphate from thiamine phosphate
Step 1 of 1: Thiamine-monophosphate kinase, gene thiL (Cgl1323), UniProt Q8NQV0, EC 2.7.4.16
  thiamine phosphate + ATP = thiamine diphosphate + ADP [RHEA:15913]
  Evidence for the pathway: by sequence model
